Text mining of the figure suggests these Homo sapiens genes: HBZ, HBA2, HBM, HBA1, HBQ1, HMOX1, HBD, LRP1, HBE1, HMOX2, CD163, HBG2, GSTM1, HBG1, HBB

Caption: Physiologic hemoglobin scavengers and detoxification systems. Hb can be released from red blood cells (RBC) into the plasma and extracellular environment during hemolysis or tissue injury. In the extracellular compartment, Hb reacts with peroxides (H2O2 and lipid hydroperoxides) and promotes oxidative tissue damage. In the plasma or extracellular space, Hb is sequestered in the Hb–Hp complex. Complex formation prevents Hb-induced hypertensive and oxidative reactions. The Hb–Hp complex is subsequently endocytosed by the macrophage Hb scavenger receptor CD163. Within the macrophage, heme is released from globin and degraded by HO-1 into bilirubin and carbon monoxide (CO). The released iron induces ferritin synthesis. Iron can either be exported for iron recycling or it can be stored in a ferritin complex. Backup systems such as hemopexin (Hpx) and the Hpx–heme complex receptor (LDL receptor-related protein, LRP) pathway can bind and detoxify free heme that is released from oxidized Hb.
Paper: Cell-Free Hemoglobin and Its Scavenger Proteins: New Disease Models Leading the Way to Targeted Therapies. Dominik J. Schaer, et al. Cold Spring Harb Perspect Med. 2013 Jun;3(6):a013433. PMC3662353, F4
Pathway figure: Physiologic hemoglobin scavengers and detoxification systems
